DTTP biosynthesis in Treponema pallidum (strain DSM 117211 / Nichols)

Class: Pyrimidine metabolism

Member: Flavin-dependent thymidylate synthase, gene thyX (TP_1007), UniProt O83971, EC 2.1.1.148
  dUMP + (6R)-5,10-methylene-5,6,7,8-tetrahydrofolate + NADPH + H(+) = dTMP + (6S)-5,6,7,8-tetrahydrofolate + NADP(+) [RHEA:29043]
  Cofactors: FAD
  Function: Catalyzes the reductive methylation of 2'-deoxyuridine-5'-monophosphate (dUMP) to 2'-deoxythymidine-5'-monophosphate (dTMP) while utilizing 5,10-methylenetetrahydrofolate (mTHF) as the methyl donor, and NADPH and FADH(2) as the reductant.
  Evidence for the pathway: by sequence model
